furafylline
organism not stated, Comparative Toxicogenomics Database, MeSH C050131

Furafylline results in decreased activity of:
- CYP1A2 (PMID 19053182)

Furafylline results in decreased activity of protein:
- CYP1A2 (PMID 15507517)
